One subsystem of Berzins2022 - Crypthecodinium cohnii medium scale model (BioModels MODEL2112300001), a genome-scale metabolic model of Crypthecodinium cohnii: 11 reactions.

reaction | equation | compartment | EC | gene rule | PMID
Tyrosine transaminase | 2-Oxoglutarate + L-Tyrosine ⇌ L-Glutamate + 3-(4-Hydroxyphenyl)pyruvate | cytoplasm | 2.6.1.1, 2.6.1.5, 2.6.1.9, 2.6.1.57 | - | -
L-arogenate:2-oxoglutarate aminotransferase | 2-Oxoglutarate + L-Arogenate ⇌ L-Glutamate + Prephenate | cytoplasm | 2.6.1.79 | - | -
Chorismate pyruvatemutase | Chorismate ⇌ Prephenate | cytoplasm | 5.4.99.5 | - | -
Phosphoenolpyruvate:D-erythrose-4-phosphate C-(1-carboxyvinyl)transferase (phosphate hydrolysing, 2-carboxy-2-oxoethyl-forming) | H2O + Phosphoenolpyruvate + D-Erythrose 4-phosphate ⇌ Orthophosphate + 2-Dehydro-3-deoxy-D-arabino-heptonate 7-phosphate | cytoplasm | 2.5.1.54 | - | -
2-Dehydro-3-deoxy-D-arabino-heptonate 7-phosphate phosphate-lyase (cyclyzing) | 2-Dehydro-3-deoxy-D-arabino-heptonate 7-phosphate ⇌ Orthophosphate + 3-Dehydroquinate | cytoplasm | 4.2.3.4 | - | -
3-Dehydroquinate hydro-lyase | 3-Dehydroquinate ⇌ H2O + 3-Dehydroshikimate | cytoplasm | 4.2.1.10 | - | -
Shikimate:NADP+ 3-oxidoreductase | NADP+ + Shikimate ⇌ NADPH + H+ + 3-Dehydroshikimate | cytoplasm | 1.1.1.25, 1.1.1.282 | - | -
ATP:shikimate 3-phosphotransferase | ATP + Shikimate ⇌ ADP + H+ + Shikimate 3-phosphate | cytoplasm | 2.7.1.71 | - | -
phosphoenolpyruvate:3-phosphoshikimate 5-O-(1-carboxyvinyl)-transferase | Phosphoenolpyruvate + Shikimate 3-phosphate ⇌ Orthophosphate + 5-O-(1-Carboxyvinyl)-3-phosphoshikimate | cytoplasm | 2.5.1.19 | - | -
5-O-(1-Carboxyvinyl)-3-phosphoshikimate phosphate-lyase (chorismate-forming) | 5-O-(1-Carboxyvinyl)-3-phosphoshikimate ⇌ Orthophosphate + Chorismate | cytoplasm | 4.2.3.5 | - | -
L-arogenate hydro-lyase (decarboxylating; L-phenylalanine-forming) | L-Arogenate ⇌ H2O + CO2 + L-Phenylalanine | cytoplasm | 4.2.1.51, 4.2.1.91 | - | -

Subsystem: Phenylalanine, tyrosine and tryptophan biosynthesis